Plch2 (1-phosphatidylinositol 4,5-bisphosphate phosphodiesterase eta-2, A2AP18), Mus musculus
============================================================

Lipid metabolism enzyme curated in SwissLipids (SLP:000000943). Curated reactions: 1.

1. H2O + 1,2-diacyl-sn-glycero-3-phospho-1D-myo-inositol-4,5-bisphosphate => 1D-myo-inositol 1,4,5-trisphosphate + 1,2-diacyl-sn-glycerol + H+ (RHEA:33180)